# hsa-miR-8073

Organism: Mus musculus
Source: miRTarBase
Content: experimentally tested microRNA to target interactions; genes are those of the organism named

Weak evidence from HITS-CLIP聽, PMID 24038734 (1):
Unc5b
